Fabp2, fatty acid binding protein 2, intestinal (Rattus norvegicus)
============================================================

Lipid-related gene in the LIPID MAPS Proteome Database (LMP012533). Gene ID 25598. UniProt P02693.

Synonyms: FABP;
Alternate names: fatty acid-binding protein, intestinal; FABPI; I-FABP; fatty acid binding protein 1; fatty acid-binding protein 2; intestinal fatty acid binding protein; intestinal-type fatty acid-binding protein;
Map Location: 2q42
Summary: may play roles in fatty acid transport and compartmentalization [RGD, Feb 2006]
Function: FABP are thought to play a role in the intracellular transport of long-chain fatty acids and their acyl-CoA esters. FABP2 is probably involved in triglyceride-rich lipoprotein synthesis. Binds saturated long-chain fatty acids with a high affinity, but binds with a lower affinity to unsaturated long- chain fatty acids. FABP2 may also help maintain energy homeostasis by functioning as a lipid sensor (By similarity)
Induction: By peptide YY
Similarity: Belongs to the calycin superfamily. Fatty-acid binding protein (FABP) family
Subcellular Location: Cytoplasm.
Tissue Specificity: Expressed in the small intestine. Expression in the mucosal cells of the ileum extends from the midvillar region to the villus tips
KEGG pathways: Fat digestion and absorption; PPAR signaling pathway
GO function: fatty acid binding (IDA); long-chain fatty acid transporter activity (IDA)
GO process: fatty acid metabolic process (IDA); fatty acid transport (IEP); intestinal absorption (IDA); long-chain fatty acid transport (IDA)
GO component: apical cortex (IDA); cytoplasm (IDA); microvillus (IDA); plasma membrane (IDA)
Domains: Calycin; Calycin-like; Cytosolic fatty-acid binding; Lipocalin/cytosolic fatty-acid binding domain